MNXR182093: phosphatidylserine decarboxylase

Reaction: CO2 (MNXM13) + 1,2-dihexadecanoyl-sn-glycero-3-phosphoethanolamine (MNXM32178) = 1,2-dihexadecanoyl-sn-glycero-3-phosphoserine (MNXM734048)
Mass and charge balanced.
Compounds:
- CO2 (MNXM13; chebi:16526), CO2, charge 0, SMILES O=C=O
- 1,2-dihexadecanoyl-sn-glycero-3-phosphoethanolamine (MNXM32178; chebi:73005), C37H74NO8P, charge 0, SMILES CCCCCCCCCCCCCCCC(=O)OC[C@H](COP(=O)([O-])OCC[NH3+])OC(=O)CCCCCCCCCCCCCCC
- 1,2-dihexadecanoyl-sn-glycero-3-phosphoserine (MNXM734048; chebi:84523), C38H74NO10P, charge 0, SMILES CCCCCCCCCCCCCCCC(=O)OC[C@H](COP(=O)(O)OC[C@H](N)C(=O)O)OC(=O)CCCCCCCCCCCCCCC
EC numbers: 4.1.1.65 (phosphatidylserine decarboxylase)

The same reaction in each source database:
- ModelSEED rxn36959 (phosphatidylserine decarboxylase; PHOSPHASERDECARB-RXN.c.metaexp.CPD-12817_CPD-12819; PS decarboxylase; phosphatidyl-L-serine carboxy-lyase; phosphatidyl-L-serine carboxy-lyase (phosphatidylethanolamine-forming)): H+ + 1,2-dipalmitoyl-phosphatidylserine = CO2 + 1,2-dipalmitoyl-phosphatidyl-ethanolamine
- ModelSEED rxn36982 (phosphatidylserine decarboxylase; PHOSPHASERDECARB-RXN.m.metaexp.CPD-12817_CPD-12819; PS decarboxylase; phosphatidyl-L-serine carboxy-lyase; phosphatidyl-L-serine carboxy-lyase (phosphatidylethanolamine-forming)): H+ + 1,2-dipalmitoyl-phosphatidylserine = CO2 + 1,2-dipalmitoyl-phosphatidyl-ethanolamine
